MNXR172400: reaction in the MetaNetX namespace

Reaction: Leu-enkephalin [side 1] = Leu-enkephalin [side 2]
Mass and charge balanced. Transport between compartments.

The same reaction in each source database:
- SABIO-RK 14550: Leu-enkephalin [inside] <=> Leu-enkephalin [outside]
